SCD
Organism: Homo sapiens
Identifier: O00767
Protein name: Stearoyl-CoA desaturase

Regulation collected from pathway and interaction resources:
1. TP53 (Cellular tumor antigen p53) inhibits SCD [SPIKE; PMID 18431400]
2. Signalling regulators without a cited paper, each acts on SCD: EGFR [PhosphoSite]
3. Signalling regulators without a cited paper, each activates SCD: PPARA, PPARG, RXRA, RXRB, RXRG, TGFB1 [Wang]
4. SREBF1 (Sterol regulatory element-binding protein 1) induces transcription of SCD [ARACNe-GTEx, ENCODE-proximal, ExTRI, KEGG, NTNU.Curated, ReMap, TFactS, TRRUST, DoRothEA confidence A; PMID 10400691, 11414710, 16368743, 16943421, 18481202, 22279139, 23019225, 23221600]
5. NR1H3 (Oxysterols receptor LXR-alpha) induces transcription of SCD [ExTRI, GEREDB, NTNU.Curated, TFactS; PMID 16368743, 16943421, 19066317, 19378344, 20005944, 22347525]
6. CEBPA (CCAAT/enhancer-binding protein alpha) induces transcription of SCD [ARACNe-GTEx, PAZAR, RegNetwork, TFactS, TRED, DoRothEA confidence A; PMID 11414710, 7480063]
7. NFYA (Nuclear transcription factor Y subunit alpha) induces transcription of SCD [NTNU.Curated; PMID 10400691, 18481202]
8. CREB1 (Cyclic AMP-responsive element-binding protein 1) induces transcription of SCD [ExTRI, NTNU.Curated; PMID 23637738]
9. FOXO1 (Forkhead box protein O1) represses transcription of SCD [TFactS; PMID 16492665]
10. FOXP3 (Forkhead box protein P3) regulates transcription of SCD [HTRIdb; PMID 20554955]
11. NR1H2 (Oxysterols receptor LXR-beta) induces transcription of SCD [TFactS; PMID 19066317]
12. RARA (Retinoic acid receptor alpha) induces transcription of SCD [RegNetwork, TRED, TRRUST, DoRothEA confidence A; PMID 11397803]
13. Phosphorylation at Tyr14 by EGFR [PhosphoSite]
14. Phosphorylation at Tyr41 by EGFR [PhosphoSite]
15. Phosphorylation at Tyr55 by EGFR [PhosphoSite]
16. Binding partners, no direction known: TMPRSS2 [HuRI, IntAct; PMID 32296183]

Intercellular roles and location: intracellular, transmembrane